DAN1 (SGD:S000003911)
GO-CAM causal activity model. Organism: Saccharomyces cerevisiae S288C.

Annotated activities:
- DAN1 has no recorded molecular function [no data found: GO_REF:0000015]
- DAN1 acts in sterol transport [mutant phenotype: PMID 12077145]
Other statements:
- DAN1 (located in cell periphery) [high throughput direct assay: PMID 26928762]
- DAN1 (located in fungal-type cell wall) [direct assay: PMID 10322008]